Lipoteichoic acid biosynthesis in Listeria monocytogenes serotype 4b (strain F2365)

Class: Cell wall biogenesis

Member: D-alanine--D-alanyl carrier protein ligase, gene dltA (LMOf2365_0994), UniProt Q721J2, EC 6.2.1.54
  holo-[D-alanyl-carrier protein] + D-alanine + ATP = D-alanyl-[D-alanyl-carrier protein] + AMP + diphosphate [RHEA:55132]
  Location: Cytoplasm
  Function: Catalyzes the first step in the D-alanylation of lipoteichoic acid (LTA), the activation of D-alanine and its transfer onto the D-alanyl carrier protein (Dcp) DltC. In an ATP-dependent two-step reaction, forms a high energy D-alanyl-AMP intermediate, followed by transfer of the D-alanyl residue as a thiol ester to the phosphopantheinyl prosthetic group of the Dcp. D-alanylation of LTA plays an important role in modulating the properties of the cell wall in Gram-positive bacteria, influencing the net charge of the cell wall.
  Evidence for the pathway: by sequence model
Member: D-alanyl carrier protein, gene dltC (LMOf2365_0992), UniProt Q721J4
  Location: Cytoplasm
  Function: Carrier protein involved in the D-alanylation of lipoteichoic acid (LTA). The loading of thioester-linked D-alanine onto DltC is catalyzed by D-alanine--D-alanyl carrier protein ligase DltA. The DltC-carried D-alanyl group is further transferred to cell membrane phosphatidylglycerol (PG) by forming an ester bond, probably catalyzed by DltD. D-alanylation of LTA plays an important role in modulating the properties of the cell wall in Gram-positive bacteria, influencing the net charge of the cell wall.
  Evidence for the pathway: by sequence model
